USP43: pathway-derived functional interactions
Reactome functional interaction network. Organism: Homo sapiens.

USP43 is functionally linked, without direction, to [same complex, shared input] ISG15, PCNA, RFC1, RFC2, RFC3, RFC4, RFC5, RPA1, RPA2, RPA3.